DYRK3
Mus musculus, iPTMnet

Note: the organism is that of the substrates

Substrates (phosphorylation sites) (1):
- Sirt1 (sirtuin 1): T522 (UniProt); PMID 20167603
